# Coagulation factor XII (F12, UniProt P00748)

Organism: Homo sapiens
EC: 3.4.21.38

## Function
Factor XII is a serum glycoprotein that participates in the initiation of blood coagulation, fibrinolysis, and the generation of bradykinin and angiotensin. Prekallikrein is cleaved by factor XII to form kallikrein, which then cleaves factor XII first to alpha-factor XIIa and then trypsin cleaves it to beta- factor XIIa. Alpha-factor XIIa activates factor XI to factor XIa

## Reactions it takes part in
Coagulation factor XII => Coagulation factor XIIa; catalysed by Plasma kallikrein
Coagulation factor XII => Coagulation factor XIIa + Kininogen-1; catalysed by Plasma kallikrein, Collagen alpha-1(I) chain